One subsystem of Sco-GEM, a genome-scale metabolic model of Streptomyces coelicolor A3(2): 7 reactions and 9 genes.
The model file names no subsystems; reactions are grouped by the subsystem or pathway that their identifiers have in BiGG, VMH, KEGG or MetaCyc, so a group may be only a fragment of its pathway.

- 2-Dehydro-3-deoxy-D-gluconate + NAD+ <-> 3-deoxy-D-glycero-2,5-hexodiulosonate + H+ + NADH in the cytoplasm. 2-dehydro-3-deoxy-D-gluconate 5-dehydrogenase;2,5-didehydro-3-deoxy-L-galactonate 5-reductase;2-keto-3-deoxy-D-gluconate dehydrogenase (EC 1.1.1.127), encoded by SCE65.12c.
- D-Arabinitol + NAD+ <-> H+ + NADH + D-Xylulose in the cytoplasm. D-arabinitol 4-dehydrogenase (NAD) (EC 1.1.1.11), encoded by G_SCO0737.
- D-Xylulose <-> D-Lyxose in the cytoplasm. D-lyxose ketol-isomerase (EC 5.3.1.15), no gene assigned.
- 2,5-Dioxopentanoate + H2O + NADP+ -> 2-Oxoglutarate + 2 H+ + NADPH in the cytoplasm. 2,5-dioxopentanoate:NADP+ 5-oxidoreductase (EC 1.2.1.3), encoded by SCI30A.27c or SCE9.27c or SCK13.05c or SC5H4.03.
- NAD+ + ribitol <-> H+ + NADH + D-ribulose in the cytoplasm. ribitol dehydrogenase (EC 1.1.1.56), encoded by G_SCO6550.
- H2O + D-xylonolactone -> H+ + D-xylonate in the cytoplasm. D-xylonolactonase, encoded by G_SCO2439.
- D-xylonate -> 2-dehydro-3-deoxy-D-arabinonate + H2O in the cytoplasm. D-xylonate dehydratase (EC 4.2.1.82), encoded by SC4A7.29.

Subsystem: Pentose and glucuronate interconversions